Curated chemical-gene interactions, Comparative Toxicogenomics Database
Organism: Mus musculus

The compound results in decreased susceptibility to gene mutant form:
- Apoe (PMID 12871831)

Interactions in context:
- the compound inhibits the reaction [APOE gene mutant form results in increased chemical synthesis of Superoxides] (PMID 12871831)

Compound: imisopasem manganese (MeSH C121876)
